Regulon: Zur regulon
Organism: Cyanothece sp. PCC 7425
Source: RegPrecise 3
Regulator type: Transcription factor
Regulation mode: repressor
Size: 9 genes in 5 operons
Method: comparative genomics reconstruction; positions are relative to the first gene's start codon
Biological process: Zinc homeostasis
Effector: Zinc ion, (Zn2+)
Regulator family: FUR
Regulator locus tag: Cyan7425_4383, Cyan7425_1917
Regulog: Zur - Cyanobacteria

Regulated operons:
- cce_1485. Site: ATAAGAATTATTCTCATTTTCAC at -29 (score 5.3). Genes: cce_1485 (Cyan7425_0794): Predicted Mn/Zn chelate ABC transporter, ATP-binding protein.
- cce_1484. Site: TTGAAAATGAGAATGGTTCTTAT at -29 (score 5.2). Genes: cce_1484 (Cyan7425_0822): Predicted Mn/Zn chelate ABC transporter, substrate-binding protein.
- yciC2-COG2319. Site: TTGATAATGATTATCATTGTATA at -41 (score 6.2). Genes: yciC2 (Cyan7425_1909): Putative zinc chaperone, COG0523 family; COG2319 (Cyan7425_1908): WD-40 repeat-containing protein, COG2319 family.
- Cyan7425_1916-znuA-znuB-znuC. Site: AAGGCAATGATAATCATTATCAT at -104 (score 6.4). Genes: Cyan7425_1916: Hypothetical protein; znuA (Cyan7425_1915): Zinc ABC transporter, substrate-binding protein; znuB (Cyan7425_1914): Zinc ABC transporter, ATP-binding protein; znuC (Cyan7425_1913): Zinc ABC transporter, permease protein.
- zur. Site: ATGATAATGATTATCATTGCCTT at -56 (score 6.4). Genes: zur (Cyan7425_1917): Zinc uptake transcription regulator, Fur family.
